Curated chemical-gene interactions, Comparative Toxicogenomics Database
Organism: Homo sapiens

The compound results in decreased activity of protein:
- KCNA3 (PMID 17638537)

Interactions in context:
- the compound inhibits the reaction [TNF protein results in increased expression of F3 protein] (PMID 23305835)

Compound: margatoxin (MeSH C077910)
